Poly(A) tail exosome targeting complex, RBM27 variant
Organism: Homo sapiens
Complex Portal accession: CPX-2752

Recognises and binds to splicing-defective pre-mRNAs and spliced-out introns leading to their rapid degradation by the nuclear exosome (CPX-476, CPX-591). Adds a short oligo(A) tail to the RNA which is assumed to make it a better substrate for 3'-end degradation.

Gene Ontology: RNA binding (GO:0003723); RNA helicase activity (GO:0003724); nucleus (GO:0005634); RNA catabolic process (GO:0006401)

Components:
ZFC3H1 (Zinc finger C3H1 domain-containing protein, UniProt O60293)
MTREX (Exosome RNA helicase MTR4, UniProt P42285)
PABPN1 (Polyadenylate-binding protein 2, UniProt Q86U42)
ZC3H3 (Zinc finger CCCH domain-containing protein 3, UniProt Q8IXZ2)
RBM27 (RNA-binding protein 27, UniProt Q9P2N5)

Comment: PSI-XML 2.5 interaction id 6371
EC: 3.6.4.13
Rhea reactions: RHEA:13065
Evidence: biological system reconstruction evidence based on inference from background scientific knowledge used in manual assertion (ECO:0005547)
References: PMID 35048984, PMID 31950173